Reactive Oxygen Species (part 7 of 19)
Homo sapiens, Comparative Toxicogenomics Database, MeSH D017382

- [[Reactive Oxygen Species results in increased oxidation of dimethylselenide] which results in increased ncRNA transcription] which results in increased expression of SOX12 mRNA, in Lung, Epithelial Cells, Cell Line (PMID 33656867)
- [[Reactive Oxygen Species results in increased oxidation of dimethylselenide] which results in increased ncRNA transcription] which results in increased expression of SREBF1 mRNA, in Lung, Epithelial Cells, Cell Line (PMID 33656867)
- [[Reactive Oxygen Species results in increased oxidation of dimethylselenide] which results in increased ncRNA transcription] which results in increased expression of ST6GAL1 mRNA, in Lung, Epithelial Cells, Cell Line (PMID 33656867)
- [[Reactive Oxygen Species results in increased oxidation of dimethylselenide] which results in increased ncRNA transcription] which results in increased expression of TCHH mRNA, in Lung, Epithelial Cells, Cell Line (PMID 33656867)
- [[Reactive Oxygen Species results in increased oxidation of dimethylselenide] which results in increased ncRNA transcription] which results in increased expression of TLCD3B mRNA, in Lung, Epithelial Cells, Cell Line (PMID 33656867)
- [[Reactive Oxygen Species results in increased oxidation of dimethylselenide] which results in increased ncRNA transcription] which results in increased expression of TPM3 mRNA, in Lung, Epithelial Cells, Cell Line (PMID 33656867)
- [[Reactive Oxygen Species results in increased oxidation of dimethylselenide] which results in increased ncRNA transcription] which results in increased expression of TTC39A mRNA, in Lung, Epithelial Cells, Cell Line (PMID 33656867)
- [[Reactive Oxygen Species results in increased oxidation of dimethylselenide] which results in increased ncRNA transcription] which results in increased expression of UBASH3B mRNA, in Lung, Epithelial Cells, Cell Line (PMID 33656867)
- [[Reactive Oxygen Species results in increased oxidation of dimethylselenide] which results in increased ncRNA transcription] which results in increased expression of WNK4 mRNA, in Lung, Epithelial Cells, Cell Line (PMID 33656867)
- [[Reactive Oxygen Species results in increased oxidation of dimethylselenide] which results in increased ncRNA transcription] which results in increased expression of ZNF497 mRNA, in Lung, Epithelial Cells, Cell Line (PMID 33656867)
- Reactive Oxygen Species results in increased negative regulation of adherens junction organization, in Human Umbilical Vein Endothelial Cells (PMID 24211779)
- [Acetylcysteine results in decreased abundance of Reactive Oxygen Species] inhibits the reaction [N1-(n-butyl)-7-azaisoindigo results in increased negative regulation of ATP biosynthetic process], in A549 Cells (PMID 20865757)
- [Acetylcysteine results in decreased abundance of Reactive Oxygen Species] inhibits the reaction [bisphenol A results in increased negative regulation of cell population proliferation], in Retinal Pigment Epithelium, Cell Line (PMID 34664771)
- [Acetylcysteine results in decreased abundance of Reactive Oxygen Species] inhibits the reaction [Particulate Matter results in increased negative regulation of glutathione peroxidase activity], in Nasal Septum, Epithelium, Cell Line, Tumor (PMID 27246665)
- [[Ethidium results in increased negative regulation of mitochondrial DNA replication] which results in increased negative regulation of oxidative phosphorylation] which results in decreased chemical synthesis of Reactive Oxygen Species, in U937 Cells (PMID 28703385)
- [[[Ethidium results in increased negative regulation of mitochondrial DNA replication] which results in increased negative regulation of oxidative phosphorylation] which results in decreased chemical synthesis of Reactive Oxygen Species] inhibits the reaction [sodium arsenite results in increased positive regulation of mitochondrial membrane permeability], in U937 Cells (PMID 28703385)
- [[[Ethidium results in increased negative regulation of mitochondrial DNA replication] which results in increased negative regulation of oxidative phosphorylation] which results in decreased chemical synthesis of Reactive Oxygen Species] inhibits the reaction [sodium arsenite results in increased positive regulation of reactive oxygen species biosynthetic process], in U937 Cells (PMID 28703385)
- [[[Ethidium results in increased negative regulation of mitochondrial DNA replication] which results in increased negative regulation of oxidative phosphorylation] which results in decreased chemical synthesis of Reactive Oxygen Species] inhibits the reaction [sodium arsenite results in increased positive regulation of release of cytochrome c from mitochondria], in U937 Cells (PMID 28703385)
- Acetylcysteine inhibits the reaction [[sanguinarine results in increased chemical synthesis of Reactive Oxygen Species] which affects negative regulation of mitochondrial membrane potential], in HCT116 Cells (PMID 23660334)
- Reactive Oxygen Species affects negative regulation of mitochondrial membrane potential, in HCT116 Cells (PMID 23660334)
- sanguinarine promotes the reaction [Reactive Oxygen Species affects negative regulation of mitochondrial membrane potential], in HCT116 Cells (PMID 23660334)
- [sanguinarine results in increased chemical synthesis of Reactive Oxygen Species] which affects negative regulation of mitochondrial membrane potential, in HCT116 Cells (PMID 23660334)
- [[[4-amino-4'-hydroxylaminodiphenylsulfone results in increased positive regulation of reactive oxygen species biosynthetic process] which results in increased abundance of Reactive Oxygen Species] which results in decreased phosphatidylserine floppase activity] which results in increased negative regulation of phospholipid translocation, in Erythrocytes (PMID 31428780)
- AKT activator SC79 inhibits the reaction [[rhoifolin results in increased negative regulation of reactive oxygen species biosynthetic process] which results in decreased abundance of Reactive Oxygen Species], in Pancreas, Cell Line, Tumor (PMID 35383226)
- [linderalactone results in increased negative regulation of reactive oxygen species biosynthetic process] which results in decreased abundance of Reactive Oxygen Species, in Ovary, Cell Line, Tumor (PMID 33066004)
- pyrazolanthrone inhibits the reaction [[rhoifolin results in increased negative regulation of reactive oxygen species biosynthetic process] which results in decreased abundance of Reactive Oxygen Species], in Pancreas, Cell Line, Tumor (PMID 35383226)
- [rhoifolin results in increased negative regulation of reactive oxygen species biosynthetic process] which results in decreased abundance of Reactive Oxygen Species, in Pancreas, Cell Line, Tumor (PMID 35383226)
- [Acetylcysteine results in decreased abundance of Reactive Oxygen Species] inhibits the reaction [Particulate Matter results in increased negative regulation of superoxide dismutase activity], in Nasal Septum, Epithelium, Cell Line, Tumor (PMID 27246665)
- Acetylcysteine inhibits the reaction [[Reactive Oxygen Species results in decreased positive regulation of T cell receptor signaling pathway] which results in decreased positive regulation of activated T cell proliferation], in T-Lymphocytes, Cells, Cultured (PMID 11916964)
- CAT protein inhibits the reaction [[Reactive Oxygen Species results in decreased positive regulation of T cell receptor signaling pathway] which results in decreased positive regulation of activated T cell proliferation], in T-Lymphocytes, Cells, Cultured (PMID 11916964)
- manganese(III)-tetrakis(4-benzoic acid)porphyrin inhibits the reaction [[Reactive Oxygen Species results in decreased positive regulation of T cell receptor signaling pathway] which results in decreased positive regulation of activated T cell proliferation], in T-Lymphocytes, Cells, Cultured (PMID 11916964)
- [Reactive Oxygen Species results in decreased positive regulation of T cell receptor signaling pathway] which results in decreased positive regulation of activated T cell proliferation, in T-Lymphocytes, Cells, Cultured (PMID 11916964)
- Acetylcysteine inhibits the reaction [[sanguinarine results in increased chemical synthesis of Reactive Oxygen Species] which affects positive regulation of apoptotic process], in HCT116 Cells (PMID 23660334)
- [Chlorpyrifos results in increased abundance of Reactive Oxygen Species] which affects positive regulation of apoptotic process, in Cell Line, Tumor (PMID 23416140)
- EGR1 protein affects the reaction [[sanguinarine results in increased chemical synthesis of Reactive Oxygen Species] which affects positive regulation of apoptotic process], in HCT116 Cells (PMID 23660334)
- [salinomycin results in increased abundance of Reactive Oxygen Species] which affects positive regulation of apoptotic process, in Colon, Cell Line, Tumor (PMID 23916687)
- [sanguinarine results in increased chemical synthesis of Reactive Oxygen Species] which affects positive regulation of apoptotic process, in HCT116 Cells (PMID 23660334)
- [sodium arsenite results in increased abundance of Reactive Oxygen Species] which affects positive regulation of apoptotic process, in Prostate, Cell Line, Tumor (PMID 24100277)
- [sodium arsenite results in increased chemical synthesis of Reactive Oxygen Species] which affects positive regulation of apoptotic process, in Hepatocytes, Cell Line (PMID 19536524)
- Cyclosporine inhibits the reaction [Reactive Oxygen Species results in decreased positive regulation of ATP biosynthetic process], in Hep G2 Cells (PMID 26884717)
- pifithrin inhibits the reaction [Reactive Oxygen Species results in decreased positive regulation of ATP biosynthetic process], in Hep G2 Cells (PMID 26884717)
- Reactive Oxygen Species results in decreased positive regulation of ATP biosynthetic process, in Hep G2 Cells (PMID 26884717)
- [sodium arsenite results in increased abundance of Reactive Oxygen Species] which affects positive regulation of autophagy, in Prostate, Cell Line, Tumor (PMID 24100277)
- [sodium metabisulfite results in increased abundance of Reactive Oxygen Species] which results in increased positive regulation of autophagy, in Fetus, Foreskin, Fibroblasts, Cell Line (PMID 33957602)
- 3-methylquercetin inhibits the reaction [[tert-Butylhydroperoxide results in increased abundance of Reactive Oxygen Species] which affects positive regulation of cell death], in Hep G2 Cells (PMID 24211276)
- [Plant Extracts results in decreased abundance of Reactive Oxygen Species] inhibits the reaction [Aflatoxin B1 results in increased positive regulation of cell death], in Hep G2 Cells (PMID 20737424)
- pyrazolanthrone inhibits the reaction [[Chlorpyrifos results in increased abundance of Reactive Oxygen Species] which affects positive regulation of cell death], in Cell Line, Tumor (PMID 23416140)
- SB 203580 inhibits the reaction [[Chlorpyrifos results in increased abundance of Reactive Oxygen Species] which affects positive regulation of cell death], in Cell Line, Tumor (PMID 23416140)
- [tert-Butylhydroperoxide results in increased abundance of Reactive Oxygen Species] which affects positive regulation of cell death, in Hep G2 Cells (PMID 24211276)
- U 0126 inhibits the reaction [[Chlorpyrifos results in increased abundance of Reactive Oxygen Species] which affects positive regulation of cell death], in Cell Line, Tumor (PMID 23416140)
- Acetylcysteine inhibits the reaction [[[Glyphosate results in increased abundance of Reactive Oxygen Species] which results in decreased abundance of Calcium] which results in increased positive regulation of cell population proliferation], in Skin, Keratinocytes, Cell Line (PMID 24073338)
- [[Glyphosate results in increased abundance of Reactive Oxygen Species] which results in decreased abundance of Calcium] which results in increased positive regulation of cell population proliferation, in Skin, Keratinocytes, Cell Line (PMID 24073338)
- [Hydrogen Peroxide results in increased abundance of Reactive Oxygen Species] which results in increased positive regulation of cell population proliferation, in MCF-7 Cells (PMID 24489904)
- cordycepin inhibits the reaction [[AGT protein results in increased positive regulation of cellular response to oxidative stress] which results in increased abundance of Reactive Oxygen Species], in Aorta, Myocytes, Smooth Muscle (PMID 36731150)
- Reactive Oxygen Species affects positive regulation of cellular response to oxidative stress, in Lung, Epithelial Cells, Cell Line (PMID 23201440)
- [CYP2E1 protein results in increased chemical synthesis of Reactive Oxygen Species] which results in increased positive regulation of collagen biosynthetic process, in Liver, Hepatic Stellate Cells, Cell Line (PMID 10498651)
- CAT protein inhibits the reaction [[Reactive Oxygen Species results in decreased positive regulation of T cell receptor signaling pathway] which results in decreased positive regulation of cytosolic calcium ion concentration], in T-Lymphocytes, Cells, Cultured (PMID 11916964)
- [Reactive Oxygen Species results in decreased positive regulation of T cell receptor signaling pathway] which results in decreased positive regulation of cytosolic calcium ion concentration, in T-Lymphocytes, Cells, Cultured (PMID 11916964)
- Reactive Oxygen Species promotes the reaction [selenocystine results in decreased positive regulation of double-strand break repair via homologous recombination], in Hep G2 Cells (PMID 35863474)
- Reactive Oxygen Species results in increased positive regulation of ERK1 and ERK2 cascade, in Erythroblasts, Cell Line, Tumor (PMID 20523355)
- Reactive Oxygen Species results in increased positive regulation of ERK1 and ERK2 cascade, in Hematopoietic Stem Cells, Cells, Cultured (PMID 20523355)
- [[Reactive Oxygen Species results in increased positive regulation of ERK1 and ERK2 cascade] which results in increased regulation of MAPK cascade] which results in increased phosphorylation of and results in increased activity of MAPK1 protein, in Jurkat Cells (PMID 11099483)
- [[Reactive Oxygen Species results in increased positive regulation of ERK1 and ERK2 cascade] which results in increased regulation of MAPK cascade] which results in increased phosphorylation of and results in increased activity of MAPK3 protein, in Jurkat Cells (PMID 11099483)
- [Acetylcysteine results in increased positive regulation of glutathione biosynthetic process] inhibits the reaction [Heptachlor results in increased abundance of Reactive Oxygen Species], in Kidney Tubules, Proximal, Epithelial Cells, Cell Line, Transformed (PMID 30719927)
- Reactive Oxygen Species affects positive regulation of inflammatory response, in Lung, Epithelial Cells, Cell Line (PMID 23201440)
- ESRRA protein inhibits the reaction [Reactive Oxygen Species results in increased positive regulation of intrinsic apoptotic signaling pathway by p53 class mediator], in Bone and Bones, Cell Line, Tumor (PMID 24967384)
- Reactive Oxygen Species results in increased positive regulation of intrinsic apoptotic signaling pathway by p53 class mediator, in Bone and Bones, Cell Line, Tumor (PMID 24967384)
- [[deoxynivalenol results in increased abundance of Reactive Oxygen Species] which results in increased positive regulation of JNK cascade] which results in increased localization of FOXO3A protein, in Stomach, Epithelial Cells, Cell Line (PMID 30169763)
- Reactive Oxygen Species results in increased positive regulation of JNK cascade, in Retinal Pigment Epithelium, Cell Line (PMID 24386346)
- Reactive Oxygen Species results in increased positive regulation of megakaryocyte differentiation, in Erythroblasts, Cell Line, Tumor (PMID 20523355)
- Reactive Oxygen Species results in increased positive regulation of megakaryocyte differentiation, in Hematopoietic Stem Cells, Cells, Cultured (PMID 20523355)
- Reactive Oxygen Species results in increased positive regulation of mitochondrial membrane permeability, in U937 Cells (PMID 28703385)
- Cyclosporine inhibits the reaction [Reactive Oxygen Species results in increased positive regulation of mitochondrial membrane permeability involved in apoptotic process], in Hep G2 Cells, Mitochondria (PMID 26884717)
- Reactive Oxygen Species results in increased positive regulation of mitochondrial membrane permeability involved in apoptotic process, in Hep G2 Cells, Mitochondria (PMID 26884717)
- sanglifehrin A inhibits the reaction [Reactive Oxygen Species results in increased positive regulation of mitochondrial membrane permeability involved in apoptotic process], in Hep G2 Cells, Mitochondria (PMID 26884717)
- [Acetylcysteine results in decreased abundance of Reactive Oxygen Species] inhibits the reaction [N1-(n-butyl)-7-azaisoindigo results in decreased positive regulation of mitochondrial membrane potential], in Cell Line, Tumor (PMID 20865757)
- Cyclosporine inhibits the reaction [Reactive Oxygen Species results in decreased positive regulation of mitochondrial membrane potential], in Hep G2 Cells, Mitochondria (PMID 26884717)
- [Cyclosporine results in decreased abundance of Reactive Oxygen Species] inhibits the reaction [N1-(n-butyl)-7-azaisoindigo results in decreased positive regulation of mitochondrial membrane potential], in Cell Line, Tumor (PMID 20865757)
- pifithrin inhibits the reaction [Reactive Oxygen Species results in decreased positive regulation of mitochondrial membrane potential], in Hep G2 Cells, Mitochondria (PMID 26884717)
- Reactive Oxygen Species results in decreased positive regulation of mitochondrial membrane potential, in Hep G2 Cells, Mitochondria (PMID 26884717)
- [[2,3,5-(triglutathion-S-yl)hydroquinone results in increased abundance of Reactive Oxygen Species] which results in increased activity of PARP1 protein] which results in increased positive regulation of necrotic cell death, in Kidney Tubules, Proximal, Epithelial Cells, Cell Line (PMID 28525621)
- [sodium arsenite results in increased abundance of Reactive Oxygen Species] which affects positive regulation of necrotic cell death, in Prostate, Cell Line, Tumor (PMID 24100277)
- Reactive Oxygen Species results in increased positive regulation of NF-kappaB transcription factor activity, in Stomach, Cell Line, Tumor (PMID 27393034)
- [Retinaldehyde results in increased abundance of Reactive Oxygen Species] which results in increased positive regulation of oxidative stress-induced intrinsic apoptotic signaling pathway, in Retinal Pigment Epithelium (PMID 25331497)
- Reactive Oxygen Species results in increased positive regulation of p38MAPK cascade, in Retinal Pigment Epithelium, Cell Line (PMID 24386346)
- [Acetylcysteine results in decreased abundance of Reactive Oxygen Species] inhibits the reaction [Particulate Matter results in increased positive regulation of protein import into nucleus], in Nasal Septum, Epithelium, Cell Line, Tumor (PMID 27246665)
- [Acetylcysteine results in decreased abundance of Reactive Oxygen Species] inhibits the reaction [[Particulate Matter results in increased positive regulation of protein import into nucleus] which affects the localization of NFE2L2 protein], in Nasal Septum, Epithelium, Cell Line, Tumor (PMID 27246665)
- Reactive Oxygen Species results in increased positive regulation of protein serine/threonine kinase activity, in Retinal Pigment Epithelium, Cell Line (PMID 24386346)
- Acetylcysteine inhibits the reaction [Reactive Oxygen Species results in increased positive regulation of protein targeting to mitochondrion], in Hep G2 Cells, Mitochondria (PMID 26884717)
- Acetylcysteine inhibits the reaction [[Reactive Oxygen Species results in increased positive regulation of protein targeting to mitochondrion] which affects the localization of TP53 protein], in Hep G2 Cells, Mitochondria (PMID 26884717)
- Cyclosporine inhibits the reaction [Reactive Oxygen Species results in increased positive regulation of protein targeting to mitochondrion], in Hep G2 Cells, Mitochondria (PMID 26884717)
- Cyclosporine inhibits the reaction [[Reactive Oxygen Species results in increased positive regulation of protein targeting to mitochondrion] which affects the localization of TP53 protein], in Hep G2 Cells, Mitochondria (PMID 26884717)
- pifithrin inhibits the reaction [Reactive Oxygen Species results in increased positive regulation of protein targeting to mitochondrion], in Hep G2 Cells, Mitochondria (PMID 26884717)
- pifithrin inhibits the reaction [[Reactive Oxygen Species results in increased positive regulation of protein targeting to mitochondrion] which affects the localization of TP53 protein], in Hep G2 Cells, Mitochondria (PMID 26884717)
- Reactive Oxygen Species results in increased positive regulation of protein targeting to mitochondrion, in Hep G2 Cells, Mitochondria (PMID 26884717)
- [Reactive Oxygen Species results in increased positive regulation of protein targeting to mitochondrion] which affects the localization of TP53 protein, in Hep G2 Cells, Mitochondria (PMID 26884717)
- sanglifehrin A inhibits the reaction [Reactive Oxygen Species results in increased positive regulation of protein targeting to mitochondrion], in Hep G2 Cells, Mitochondria (PMID 26884717)
- sanglifehrin A inhibits the reaction [[Reactive Oxygen Species results in increased positive regulation of protein targeting to mitochondrion] which affects the localization of TP53 protein], in Hep G2 Cells, Mitochondria (PMID 26884717)
- [1,4-cyclohexanedimethanol results in increased positive regulation of reactive oxygen species biosynthetic process] which results in increased abundance of Reactive Oxygen Species, in Precursor Cells, B-Lymphoid, Cell Line, Tumor (PMID 32023790)
- [2,2',4,4'-tetrabromodiphenyl ether results in increased positive regulation of reactive oxygen species biosynthetic process] which results in increased abundance of Reactive Oxygen Species, in Granulosa Cells, Cell Line, Tumor (PMID 35135005)
- 3-N-1(spermine)-7, 24-dihydroxy-5-cholestane 24-sulfate inhibits the reaction [[[Palmitic Acid co-treated with Oleic Acid] results in increased positive regulation of reactive oxygen species biosynthetic process] which results in increased abundance of Reactive Oxygen Species], in Hep G2 Cells (PMID 32369900)
- [4-amino-4'-hydroxylaminodiphenylsulfone results in increased positive regulation of reactive oxygen species biosynthetic process] which results in increased abundance of Reactive Oxygen Species, in Erythrocytes (PMID 31428780)
- acetovanillone inhibits the reaction [[N-Methylaspartate results in increased positive regulation of reactive oxygen species biosynthetic process] which results in increased abundance of Reactive Oxygen Species], in Neurons, Cell Line, Tumor (PMID 26065936)
- Acetylcysteine inhibits the reaction [[Dieldrin results in increased positive regulation of reactive oxygen species biosynthetic process] which results in increased abundance of Reactive Oxygen Species], in Neurons, Cell Line, Tumor (PMID 34051100)
- Acetylcysteine inhibits the reaction [[gingerenone A results in increased positive regulation of reactive oxygen species biosynthetic process] which results in increased abundance of Reactive Oxygen Species], in Breast, MCF-7 Cells (PMID 35326237)
- Acetylcysteine inhibits the reaction [[ME-344 results in increased positive regulation of reactive oxygen species biosynthetic process] which results in increased abundance of Reactive Oxygen Species], in Cell Line, Tumor, Mitochondria (PMID 27391350)
- Acetylcysteine inhibits the reaction [[Parathion results in increased positive regulation of reactive oxygen species biosynthetic process] which results in increased abundance of Reactive Oxygen Species], in Cell Line, Tumor (PMID 36458919)
- Acetylcysteine inhibits the reaction [[platycodin D results in increased positive regulation of reactive oxygen species biosynthetic process] which results in increased abundance of Reactive Oxygen Species], in Cell Line, Tumor (PMID 18804340)
- Acetylcysteine inhibits the reaction [[[platycodin D results in increased positive regulation of reactive oxygen species biosynthetic process] which results in increased abundance of Reactive Oxygen Species] which affects regulation of mitochondrial membrane potential], in Cell Line, Tumor, Mitochondria (PMID 18804340)
- [alpha phellandrene results in increased positive regulation of reactive oxygen species biosynthetic process] which results in increased abundance of Reactive Oxygen Species, in Liver, Cell Line, Tumor (PMID 25077527)
- [Atrazine results in increased positive regulation of reactive oxygen species biosynthetic process] which results in increased abundance of Reactive Oxygen Species, in Lung, Cell Line, Tumor (PMID 29893964)
- barberry root inhibits the reaction [[Hydrogen Peroxide results in increased positive regulation of reactive oxygen species biosynthetic process] which results in increased abundance of Reactive Oxygen Species], in Cell Line, Tumor (PMID 36186093)
- bellidifolin inhibits the reaction [[[[Oxygen deficiency co-treated with Glucose deficiency] affects the localization of GSDMD protein alternative form] which results in increased positive regulation of reactive oxygen species biosynthetic process] which results in increased abundance of Reactive Oxygen Species], in Brain, Pericytes, Mitochondria, Mitochondrial Membranes, Cell Line (PMID 37127800)
- Berberine inhibits the reaction [[Hydrogen Peroxide results in increased positive regulation of reactive oxygen species biosynthetic process] which results in increased abundance of Reactive Oxygen Species], in Cell Line, Tumor (PMID 36186093)
- [bisphenol A results in increased positive regulation of reactive oxygen species biosynthetic process] which results in increased abundance of Reactive Oxygen Species, in Precursor Cells, B-Lymphoid, Cell Line, Tumor (PMID 32023790)
- [bisphenol F results in increased positive regulation of reactive oxygen species biosynthetic process] which results in increased abundance of Reactive Oxygen Species, in Precursor Cells, B-Lymphoid, Cell Line, Tumor (PMID 32023790)
- [bisphenol S results in increased positive regulation of reactive oxygen species biosynthetic process] which results in increased abundance of Reactive Oxygen Species, in Precursor Cells, B-Lymphoid, Cell Line, Tumor (PMID 32023790)
- [butachlor results in increased positive regulation of reactive oxygen species biosynthetic process] which results in increased abundance of Reactive Oxygen Species, in Lung, Cell Line, Tumor (PMID 29893964)
- Catechin inhibits the reaction [[Oxygen deficiency results in increased positive regulation of reactive oxygen species biosynthetic process] which results in increased abundance of Reactive Oxygen Species], in Kidney Tubules, Proximal, Cell Line (PMID 35883890)
- [Chlorpyrifos results in increased positive regulation of reactive oxygen species biosynthetic process] which results in increased abundance of Reactive Oxygen Species, in Lung, Cell Line, Tumor (PMID 29893964)
- cordycepin inhibits the reaction [[AGT protein results in increased positive regulation of reactive oxygen species biosynthetic process] which results in increased abundance of Reactive Oxygen Species], in Aorta, Myocytes, Smooth Muscle (PMID 36731150)
- [cyanoginosin-LA results in increased positive regulation of reactive oxygen species biosynthetic process] which results in increased abundance of Reactive Oxygen Species, in Neutrophils, Cells, Cultured (PMID 18405933)
- [cyanoginosin LR results in increased positive regulation of reactive oxygen species biosynthetic process] which results in increased abundance of Reactive Oxygen Species, in Neutrophils, Cells, Cultured (PMID 18405933)
- [Dichlorvos results in increased positive regulation of reactive oxygen species biosynthetic process] which results in increased abundance of Reactive Oxygen Species, in Lung, Cell Line, Tumor (PMID 29893964)
- [Dieldrin results in increased positive regulation of reactive oxygen species biosynthetic process] which results in increased abundance of Reactive Oxygen Species, in Neurons, Cell Line, Tumor (PMID 34051100)
- [dimethyl 4-phthalate results in increased positive regulation of reactive oxygen species biosynthetic process] which results in increased abundance of Reactive Oxygen Species, in Precursor Cells, B-Lymphoid, Cell Line, Tumor (PMID 32023790)
- Dizocilpine Maleate inhibits the reaction [[N-Methylaspartate results in increased positive regulation of reactive oxygen species biosynthetic process] which results in increased abundance of Reactive Oxygen Species], in Neurons, Cell Line, Tumor (PMID 26065936)
- [Ethanol results in increased positive regulation of reactive oxygen species biosynthetic process] which results in increased abundance of Reactive Oxygen Species, in Induced Pluripotent Stem Cells, Myocytes, Cardiac (PMID 31059573)
- [fialuridine results in increased positive regulation of reactive oxygen species biosynthetic process] which results in increased abundance of Reactive Oxygen Species, in Hepatocytes, Cells, Cultured (PMID 31505000)
- [gingerenone A results in increased positive regulation of reactive oxygen species biosynthetic process] which results in increased abundance of Reactive Oxygen Species, in Breast, MCF-7 Cells (PMID 35326237)
- ginsenoside Rg1 inhibits the reaction [[Lipopolysaccharides results in increased positive regulation of reactive oxygen species biosynthetic process] which results in increased abundance of Reactive Oxygen Species], in Lung, A549 Cells (PMID 30918470)
